Organism: Prochlorococcus marinus subsp. pastoris (strain CCMP1986 / NIES-2087 / MED4)

Member: 1,4-dihydroxy-2-naphthoyl-CoA hydrolase, gene PMM0173, UniProt Q7V3A9, EC 3.1.2.28
  1,4-dihydroxy-2-naphthoyl-CoA + H2O = 1,4-dihydroxy-2-naphthoate + CoA + H(+) [RHEA:26309]
  Evidence for the pathway: by sequence model
Member: 2-succinyl-5-enolpyruvyl-6-hydroxy-3-cyclohexene-1-carboxylate synthase, gene menD (PMM0607), UniProt Q7V277, EC 2.2.1.9
  isochorismate + 2-oxoglutarate + H(+) = 5-enolpyruvoyl-6-hydroxy-2-succinyl-cyclohex-3-ene-1-carboxylate + CO2 [RHEA:25593]
  Cofactors: Mg(2+), Mn(2+), thiamine diphosphate
  Evidence for the pathway: by sequence model

Pathway: phylloquinone biosynthesis (cofactor biosynthesis) in Prochlorococcus marinus subsp. pastoris (strain CCMP1986 / NIES-2087 / MED4).
